C1y-C5x:*-*:C1y+C7x+O1a-C1y+C7x+O5x
KEGG reaction class RC00869 (atom-type changes at the reaction centre, the different atoms and the matched atoms)

[Substrate-product pairs]
  L-Gulono-1,4-lactone / L-xylo-Hexulonolactone

[Reactions]
  L-Gulono-1,4-lactone + Oxygen <=> L-xylo-Hexulonolactone + Hydrogen peroxide (R03184)

[Pathways]
  Ascorbate and aldarate metabolism (rn00053)
  Metabolic pathways (rn01100)

[Orthologs]
  L-gulonolactone oxidase [EC:1.1.3.8] (K00103)
